# Dimethylallyl phosphate
KEGG compound C21214
Also called: Prenyl phosphate

[Properties]
* Formula: C5H11O4P
* Exact mass: 166.0395
* Mol weight: 166.11

[Reactions]
* Dimethylallyl phosphate + Reduced FMN <=> Prenylated FMNH2 + Orthophosphate (R11225, EC 2.5.1.129)
* Dimethylallyl diphosphate + H2O <=> Dimethylallyl phosphate + Orthophosphate (R12896, EC 3.6.1.76, 3.6.1.-)
* Prenol + ATP <=> Dimethylallyl phosphate + ADP (R12897, EC 2.7.1.-)

[Pathways]
* Riboflavin metabolism (map00740)

[Cross-references]
* PubChem: 315431329
* PDB-CCD: 4LR[PDBj]
